Caption: Working model depicting how light perception at the apex initiates an auxin- and redox-dependent systemic signaling pathway leading to enhanced rates of photosynthetic induction in distal leaves. In this model, light perceived by phyB and light perceived by phyA function antagonistically to regulate biosynthesis. As a result of light perception-driven , triggers systemic H2O2 production in distal leaves, which is able to accelerate around PSI, leading to increased ATP production. In this way, light perception by the apex can enhance photosynthetic CO2 assimilation and the resultant carbon gain in distal leaves.
Paper: Systemic Induction of Photosynthesis via Illumination of the Shoot Apex Is Mediated Sequentially by Phytochrome B, Auxin and Hydrogen Peroxide in Tomato. Zhixin Guo, et al. Plant Physiol. 2016 Oct;172(2):1259-1272. PMC5047115, F9
Pathway figure: Working model depicting how light perception at the apex initiates an auxin- and redox-dependent systemic signaling pathway leading to enhanced rates of photosynthetic induction in distal leaves
